Organism: Homo sapiens

Steps (the source gives no order):

Step 1
Inputs: cortisol

Step 2
Inputs: cortisol

Pathway: Glucocorticoid receptor signaling
NCI-Nature Pathway Interaction Database gr_signal_pathway